# HRAS-PPP1CC-SHOC2 complex

Organism: Homo sapiens
Source: CORUM
Cell line: in vitro
Purification: molecular sieving; surface plasmon resonance
Reference: PMID 35768504

SHOC2 is as an essential scaffolding protein that engages both PP1C and RAS to dephosphorylate RAF N-terminal phosphoserine.

Subunits (3):
- HRAS (HRas proto-oncogene, GTPase): GTPase HRas
- PPP1CC (protein phosphatase 1 catalytic subunit gamma): Serine/threonine-protein phosphatase PP1-gamma catalytic subunit
- SHOC2 (SHOC2 leucine rich repeat scaffold protein): Leucine-rich repeat protein SHOC-2

Functions: Ras protein signal transduction; regulation of MAPK cascade
Disease: Analyses show that fitness defects caused by SHOC2 inactivation in cancer cell lines are directly associated with the oncogenic activity of H/K/NRAS and are independent of MRAS.
